Caption: Schematic representation of possible role of NuSAP in the Rb-E2F signaling pathway including possible interactions with AR signaling.
Paper: Increased expression of NuSAP in recurrent prostate cancer is mediated by E2F1. Zulfiqar G Gulzar, et al. Oncogene. 2013 Jan 3;32(1):70-77. PMC3360134, F7
Pathway figure: Schematic representation of possible role of NuSAP in the Rb-E2F signaling pathway including possible interactions with AR signaling
